SENP1: pathway-derived functional interactions
Reactome functional interaction network. Organism: Homo sapiens.

- SENP1 acts on [activation] HDAC1.
- SENP1 acts on [catalysis] SUMO1, SUMO2, SUMO3.
- SENP1 is acted on by [expression control] GABPA, PAX5.